SCF-FBX4-aLpha-B Crystallin
Signalling relations curated in SPIKE. Organism: Homo sapiens.
An E3 ubiqitin-ligase complex

Mol Cell. 2006 Nov 3;24(3):355-66.

- Complex with members: SKP1, CUL1, FBXO4, CRYAB
- Downstream: SCF-FBX4-aLpha-B Crystallin inhibits (-) CCND1 by ubiquitination [Lin 2006, PMID 17081987]